Pathway figure: Mitochondrial defects contribute to immune system activation and renal failure
Paper: It Takes Two to Tango: The Role of Dysregulated Metabolism and Inflammation in Kidney Disease Development. Ghazal Z. Quinn, et al. Semin Nephrol. ;40(2):199-205. PMC7682750, F3
Text mining of the figure suggests these Homo sapiens genes: TFAM, NFKB1, NFKB2, REL, RELA, RELB

Caption: Mitochondrial defects contribute to immune system activation and renal failure. Mitochondrial defects, such as loss of mitochondrial transcription factor (Tfam), leads to cytosolic release of mitochondrial DNA (mtDNA). Cytosolic DNA is recognized by the cyclic guanosine monophosphate–adenosine monophosphate synthase (cGAS)/stimulator of interferon genes (STING) pathway, leading to the activation of nuclear factor-κB (NF-κb), resulting in cytokine release, cell death, influx of immune cells, and, ultimately, renal failure. Abbreviations: OXPHOS, oxidative phosphoryation; TFAM, mitochondrial transcription factor.
